A KEGG ortholog group

[Pathways]
- Nucleocytoplasmic transport (map03013)
- mRNA surveillance pathway (map03015)

[Functional classification]
- KEGG Orthology (KO) > Brite Hierarchies > Protein families: genetic information processing > Messenger RNA biogenesis
- Enzymes > 5. Isomerases > 5.6  Isomerases altering macromolecular conformation > 5.6.2  Enzymes altering nucleic acid conformation > 5.6.2.3  DNA 5'-3' helicase
- Enzymes > 5. Isomerases > 5.6  Isomerases altering macromolecular conformation > 5.6.2  Enzymes altering nucleic acid conformation > 5.6.2.5  RNA 5'-3' helicase
- Messenger RNA biogenesis > Eukaryotic type > mRNA surveillance and transport factors > Surveillance factors > Surveillance complex
- Messenger RNA biogenesis > Eukaryotic type > mRNA surveillance and transport factors > mRNA cycle factors > Common to processing body (P body) and stress granule

This ortholog is regulator of nonsense transcripts 1.
KEGG ortholog K14326
Symbol: UPF1, RENT1
EC: 5.6.2.5, 5.6.2.3

[Genes in model organisms]
- Homo sapiens (human): UPF1
- Mus musculus (house mouse): Upf1
- Drosophila melanogaster (fruit fly): Upf1
- Caenorhabditis elegans (nematode): C05C10.2, smg-2
- Saccharomyces cerevisiae (budding yeast): NAM7
- Arabidopsis thaliana (thale cress): LBA1
- Rattus norvegicus (rat): Upf1
- Danio rerio (zebrafish): upf1
- Schizosaccharomyces pombe (fission yeast): upf1
- Oryza sativa japonica (Japanese rice): 4343292

[Cross-references]
- COG: COG1112
- GO: 0032574 0043139

[References]
- Kashima I et al. Binding of a novel SMG-1-Upf1-eRF1-eRF3 complex (SURF) to the exon junction complex triggers Upf1 phosphorylation and nonsense-mediated mRNA decay. Genes Dev 20:355-67 (2006) doi:10.1101/gad.1389006
- Chamieh H et al. NMD factors UPF2 and UPF3 bridge UPF1 to the exon junction complex and stimulate its RNA helicase activity. Nat Struct Mol Biol 15:85-93 (2008) doi:10.1038/nsmb1330
- Jeong HJ et al. Nonsense-mediated mRNA decay factors, UPF1 and UPF3, contribute to plant defense. Plant Cell Physiol 52:2147-56 (2011) doi:10.1093/pcp/pcr144
